Automatic matches of the figure's words to Homo sapiens gene names (unchecked): PTK2, SRC, MPC1, LIF, MMP1, MMP10

Caption: Scheme of the mechanism of P-bi-TAT in blocking thyrointegrin αvβ3 and its impact on NF-kB signaling pathways. Extracellular matrix (ECM) contains the RGD cell binding sequence that can bind to the thyrointegrin αvβ3 and initiate a cell signaling cascade that results in increased expression of pro-inflammatory mediators. P-bi-TAT interferes with the interaction between RGD and thyrointegrin αvβ3, resulting in downregulation of multiple signaling pathways (FAK-Src, ERK, and AKT). P-bi-TAT downregulates NF-kB signaling pathway through activation of FAK signaling pathway. P-bi-TAT interferes with the action of NF-kB, resulting in downregulation of plasma pro-inflammatory cytokines. Red = inhibition, green = activation. Abbreviations: ADAMT = a disintegrin and metalloproteinase with a thrombospondin, RGD = arginyl glycyl aspartic acid, ERK = extracellular-signal-regulated kinase, FAK = focal adhesion kinase, IL = interleukin, MMP = Matrix metalloproteinase, PKC = protein kinase C, PTK2 = protein tyrosine kinase 2, and NF-κB = nuclear factor kappa-light-chain B.
Paper: Novel Polyethylene Glycol-Conjugated Triazole Derivative with High Thyrointegrin αvβ3 Affinity in Acute Myeloid Leukemia Management. Thangirala Sudha, et al. Cancers (Basel). 2021 Aug;13(16):4070. PMC8392871, F5
Pathway figure: Novel Polyethylene Glycol-Conjugated Triazole Derivative with High Thyrointegrin AvB3 Affinity in Acute Myeloid Leukemia Management
